SGLT2 inhibitors improve kidney function and morphology by regulating renal metabolic reprogramming in mice with diabetic kidney disease
SGLT2 inhibitors improve kidney function and morphology by regulating renal metabolic reprogramming in mice with diabetic kidney disease. Yong-Ping Lu, et al. J Transl Med. 2022;20:420. PMC9476562, F7

The metabolic network for the key pathways in the renoprotection effect of Empa in db/db mice. The background color for each pathway represents the active state after Empa intervention. Yellow, elevated activity after Empa intervention; Blue, decreased activity after Empa intervention. The color of the box below each metabolites represents the log2 (fold change) of this metabolite between db/db and db/m or Empa and db/db group. ‘a’, the serotonin metabolism pathway; ‘b’, the indole pathway; ‘c’, the kynurenine pathway; ‘d’, NAD+ de novo synthesis pathway; ‘e’, the salvage synthesis pathway of NAD+; ‘f’, purine degradation pathway; ‘g’, ATP-degradation mediated purine nucleotide conversion bypass; ‘h’, pyrimidine de novo synthesis pathway

Automatic matches of the figure's words to Mus musculus gene names (unchecked): dm, Xdh, fc
